alpha-Tocopherol
Gallus gallus, Comparative Toxicogenomics Database, MeSH D024502

Effects on cell and tissue processes:
- alpha-Tocopherol inhibits the reaction [Cannabidiol affects embryo development], in Embryo, Nonmammalian (PMID 31530885)
- alpha-Tocopherol inhibits the reaction [HU 211 affects embryo development], in Embryo, Nonmammalian (PMID 31530885)
- [Thiram affects vitamin E metabolic process] which results in increased abundance of alpha-Tocopherol, in Heart (PMID 36288636)
